D-alanine biosynthesis in Streptococcus pyogenes serotype M3 (strain ATCC BAA-595 / MGAS315)

Class: Amino-acid biosynthesis

Sub-pathway: D-alanine from L-alanine
Step 1 of 1: Alanine racemase, gene alr (SpyM3_1563), UniProt P0CZ56, EC 5.1.1.1
  L-alanine = D-alanine [RHEA:20249]
  Cofactors: pyridoxal 5'-phosphate
  Evidence for the pathway: by sequence model
